smarca4a (ZFIN:ZDB-GENE-030605-1)
GO-CAM causal activity model. Organism: Danio rerio.

Annotated activities:
- smarca4a acts causally upstream of or within cell migration involved in heart development [PMID 21304516]
- smarca4a acts causally upstream of or within embryonic retina morphogenesis in camera-type eye [PMID 18753621]
- smarca4a acts causally upstream of or within neural crest cell differentiation [PMID 26553192]
- smarca4a acts causally upstream of or within fin regeneration [PMID 18950614]
- smarca4a acts causally upstream of or within embryonic camera-type eye morphogenesis [PMID 12748389]
- smarca4a acts causally upstream of or within retina layer formation [PMID 18753621]
- smarca4a acts causally upstream of or within positive regulation of MAPK cascade [PMID 12748389]
- smarca4a acts causally upstream of or within neural crest cell development [PMID 16894598]
- smarca4a acts causally upstream of or within neural retina development [PMID 10769241]
- smarca4a acts causally upstream of or within embryonic viscerocranium morphogenesis [PMID 26553192]
- smarca4a acts causally upstream of or within central nervous system development [PMID 16894598]
- smarca4a acts causally upstream of or within cardiac muscle cell proliferation [PMID 21304516]
- smarca4a acts causally upstream of or within heart looping [PMID 21304516]
- smarca4a acts causally upstream of or within retinal pigment epithelium development [PMID 24426776]
- smarca4a acts causally upstream of or within optic nerve formation [PMID 18753621]
- smarca4a acts causally upstream of or within neuron differentiation [PMID 18753621]